RHEA:50956: tRNA(Thr) (cytosine(32)-N(3))-methyltransferase

Enzyme classification: EC 2.1.1.268, tRNA(Thr) (cytosine(32)-N(3))-methyltransferase
Equation: cytidine(32) in tRNA(Ser) + S-adenosyl-L-methionine = N(3)-methylcytidine(32) in tRNA(Ser) + S-adenosyl-L-homocysteine + H(+)
Left side:
- cytidine(32) in tRNA(Ser): GENERIC:12851; reactive part CMP residue (CHEBI:82748, position 32)
- S-adenosyl-L-methionine [S-adenosyl-L-methionine zwitterion]: CHEBI:59789; formula C15H23N6O5S, charge 1; SMILES C[S+](CC[C@H]([NH3+])C(=O)[O-])C[C@H]1O[C@@H](n2cnc3c(N)ncnc32)[C@H](O)[C@@H]1O
Right side:
- N(3)-methylcytidine(32) in tRNA(Ser): GENERIC:12849; reactive part N(3)-methylcytidine 5'-phosphate residue (CHEBI:74894, position 32)
- S-adenosyl-L-homocysteine [S-adenosyl-L-homocysteine zwitterion]: CHEBI:57856; formula C14H20N6O5S, charge 0; SMILES Nc1ncnc2c1ncn2[C@@H]1O[C@H](CSCC[C@H]([NH3+])C(=O)[O-])[C@@H](O)[C@H]1O
- H(+) [hydron]: CHEBI:15378; formula H, charge 1; SMILES [H+]
Reaction SMILES (left to right): *O[C@H]1[C@@H](O)[C@H](N2C=CC(N)=NC2=O)O[C@@H]1COP(*)(=O)[O-].C[S+](CC[C@H]([NH3+])C(=O)[O-])C[C@H]1O[C@@H](N2C=NC3=C2N=CN=C3N)[C@H](O)[C@@H]1O>>*O[C@H]1[C@@H](O)[C@H](N2C=CC(=N)N(C)C2=O)O[C@@H]1COP(*)(=O)[O-].NC1=NC=NC2=C1N=CN2[C@@H]1O[C@H](CSCC[C@H]([NH3+])C(=O)[O-])[C@@H](O)[C@H]1O.[H+]
Status: approved, chemically balanced.
Gene Ontology function: GO:0052735 tRNA (cytidine-N3)-methyltransferase activity
Cross-references: MetaCyc RXN-13999
Specific form of: a cytidine in tRNA + S-adenosyl-L-methionine = an N(3)-methylcytidine in tRNA + S-adenosyl-L-homocysteine + H(+) (RHEA:60908)

Enzymes curated in Swiss-Prot (8 proteins, 6 organisms):
- Homo sapiens (Human): METTL6, tRNA N(3)-cytidine methyltransferase METTL6 (Q8TCB7; physiological direction left-to-right; experimental; PMID:32923617, PMID:34268557, PMID:34862464, PMID:34922197); METTL8, tRNA N(3)-cytidine methyltransferase METTL8, mitochondrial (Q9H825; physiological direction left-to-right; experimental; PMID:34774131, PMID:35017528)
- Saccharomyces cerevisiae (strain ATCC 204508 / S288c) (Baker's yeast): ABP140, tRNA(Thr) (cytosine(32)-N(3))-methyltransferase (Q08641; experimental; PMID:21518804, PMID:21518805, PMID:28003514)
- Mus musculus (Mouse): Mettl8, tRNA N(3)-cytidine methyltransferase METTL8, mitochondrial (A2AUU0; physiological direction left-to-right; by similarity); Mettl6, tRNA N(3)-cytidine methyltransferase METTL6 (Q8BVH9; physiological direction left-to-right; curator inference; PMID:28655767)
- Pongo abelii (Sumatran orangutan) (Pongo pygmaeus abelii): METTL6, tRNA N(3)-cytidine methyltransferase METTL6 (Q5RDV8; physiological direction left-to-right; by similarity)
- Rattus norvegicus (Rat): Mettl6, tRNA N(3)-cytidine methyltransferase METTL6 (Q6AXU8; physiological direction left-to-right; by similarity)
- Schizosaccharomyces pombe (strain 972 / ATCC 24843) (Fission yeast): trm141, tRNA N(3)-methylcytidine methyltransferase trm141 (O74386; physiological direction left-to-right; curator inference; PMID:27354703)

Literature: PMID:21518804, PMID:21518805, PMID:28655767
